Operon: tagD to tagH operon
Species: Bacillus subtilis 168
Database: SubtiWiki

Genes in order:
1. tagD (BSU_35740): glycerol-3-phosphate cytidylyltransferase
2. tagE (BSU_35730): UDP-glucose:polyglycerol phosphate glucosyltransferase
3. tagF (BSU_35720): CDP-glycerol:polyglycerol phosphate glycero-phosphotransferase
4. tagG (BSU_35710): ABC transporter for teichoic acid translocation (permease)
5. tagH (BSU_35700): ABC transporter for teichoic acid translocation (ATP-binding protein)

Repressed by: phoP
Sigma factor: sigA
Activated by: walR
